RGT2 (SGD:S000002297)
GO-CAM causal activity model. Organism: Saccharomyces cerevisiae S288C.

Annotated activities:
- RGT2 acts in glucose mediated signaling pathway [PMID 9564039]
Other statements:
- RGT2 (located in cell periphery) [PMID 26928762]
- RGT2 (located in plasma membrane) [PMID 8901598]